Module: Biotin biosynthesis, BioW pathway, pimelate => pimeloyl-CoA => biotin
KEGG module M00577
Class: Pathway modules > Metabolism of cofactors and vitamins > Cofactor and vitamin metabolism

Reaction steps
(1) Pimelate => Pimeloyl-CoA. ATP + Pimelate + CoA <=> AMP + Diphosphate + Pimeloyl-CoA (R03209, EC 6.2.1.14); catalysed by 6-carboxyhexanoate--CoA ligase (bioW, K01906).
(2) Pimeloyl-CoA => 8-Amino-7-oxononanoate. Pimeloyl-CoA + L-Alanine <=> 8-Amino-7-oxononanoate + CoA + CO2 (R03210, EC 2.3.1.47); catalysed by 8-amino-7-oxononanoate synthase (bioF, K00652). Genes: Arabidopsis BIOF; E. coli bioF.
(3) 8-Amino-7-oxononanoate => 7,8-Diaminononanoate. S-Adenosyl-L-methionine + 8-Amino-7-oxononanoate <=> S-Adenosyl-4-methylthio-2-oxobutanoate + 7,8-Diaminononanoate (R03231, EC 2.6.1.62); catalysed by adenosylmethionine---8-amino-7-oxononanoate aminotransferase (bioA, K00833). Genes: budding yeast BIO3; E. coli bioA.
  Alternative to step 3: 8-Amino-7-oxononanoate => 7,8-Diaminononanoate. L-Lysine + 8-Amino-7-oxononanoate <=> L-2-Aminoadipate 6-semialdehyde + 7,8-Diaminononanoate (R10699, EC 2.6.1.105); catalysed by lysine---8-amino-7-oxononanoate aminotransferase (bioA, bioK, K19563).
(4) 7,8-Diaminononanoate => Dethiobiotin. ATP + 7,8-Diaminononanoate + CO2 <=> ADP + Orthophosphate + Dethiobiotin (R03182, EC 6.3.3.3); catalysed by dethiobiotin synthetase (bioD, K01935). Genes: budding yeast BIO4; E. coli bioD, bidA.
(5) Dethiobiotin => Biotin. Dethiobiotin + Sulfur donor + 2 S-Adenosyl-L-methionine + 2 e- + 2 H+ <=> Biotin + 2 L-Methionine + 2 5'-Deoxyadenosine (R01078, EC 2.8.1.6); catalysed by biotin synthase (bioB, K01012). Genes: budding yeast BIO2; Arabidopsis BIO2; E. coli bioB.

Required orthologs, block by block
(1) 6-carboxyhexanoate--CoA ligase (bioW, K01906)
(2) 8-amino-7-oxononanoate synthase (bioF, K00652)
(3) adenosylmethionine---8-amino-7-oxononanoate aminotransferase (bioA, K00833) or lysine---8-amino-7-oxononanoate aminotransferase (bioA, bioK, K19563)
(4) dethiobiotin synthetase (bioD, K01935)
(5) biotin synthase (bioB, K01012)

Logical definition
K01906 K00652 (K00833,K19563) K01935 K01012

Organisms with the complete set
  326 genomes: Bacteria 303, Archaea 23
  Including Bacillus subtilis subsp. subtilis 168

Pathways
  Biotin metabolism (map00780)
  Metabolic pathways (map01100)
  Biosynthesis of cofactors (map01240)

References
  Lin S and Cronan JE. Closing in on complete pathways of biotin biosynthesis. Mol Biosyst 7:1811-21 (2011) doi:10.1039/c1mb05022b
